Unc93b1 (MGI:MGI:1859307)
GO-CAM causal activity model. Organism: Mus musculus.

Annotated activities:
- Unc93b1 acts causally upstream of or within antigen processing and presentation [mutant phenotype: PMID 20457904]
- Unc93b1 acts causally upstream of or within cell morphogenesis [mutant phenotype: PMID 20457904]
- Unc93b1 acts causally upstream of or within positive regulation of interleukin-6 production [mutant phenotype: PMID 20457904]
- Unc93b1 acts causally upstream of or within positive regulation of interleukin-12 production [mutant phenotype: PMID 20457904]
- Unc93b1 acts causally upstream of or within antigen processing and presentation of exogenous peptide antigen via MHC class II (occurs in T cell) [mutant phenotype: PMID 16415873]
- Unc93b1 acts causally upstream of or within toll-like receptor signaling pathway (occurs in T cell) [mutant phenotype: PMID 16415873]
Other statements:
- Unc93b1 (located in endoplasmic reticulum) [direct assay: PMID 16415873]